EIF3K: pathway-derived functional interactions
Reactome functional interaction network. Organism: Homo sapiens.

EIF3K is acted on by [activation, shared input] EIF5.
EIF3K is functionally linked, without direction, to [same complex, shared input] EIF1AX, EIF2S1, EIF2S2, EIF2S3, EIF4A1, EIF4A2, EIF4B, EIF4E, EIF4G1, EIF4H, FAU, PABPC1, RPL13A, RPS10, RPS11, RPS12, RPS13, RPS14, RPS15, RPS15A, RPS16, RPS17, RPS18, RPS19, RPS2, RPS20, RPS21, RPS23, RPS24, RPS25, RPS26, RPS27, RPS27A, RPS28, RPS29, RPS3, RPS3A, RPS4X, RPS4Y1, RPS5, RPS6, RPS7, RPS8, RPS9, RPSA.
EIF3K is functionally linked, without direction, to [same complex] EIF3A, EIF3B, EIF3C, EIF3D, EIF3E, EIF3F, EIF3G, EIF3H, EIF3I, EIF3J, EIF3L, EIF3M.